bergamotene biosynthesis I

Organisms with evidence: Zea mays, Lavandula angustifolia, Santalum album, Santalum austrocaledonicum
Source: MetaCyc

Identifier: PWY-6243
Pathway class: Bergamotene Biosynthesis
Linked pathways: (2E,6E)-farnesyl diphosphate -> trans, trans-farnesyl diphosphate biosynthesis
Expected taxonomic range: Viridiplantae
Expected taxonomic range: Viridiplantae

Steps:
1. (2E,6E)-farnesyl diphosphate => (-)-exo-α-bergamotene + diphosphate (EC 4.2.3.81; RXN-8621)
   enzyme: santalene synthase, gene not recorded
   enzyme: (E)-α-bergamotene synthase [Zea mays], encoded by TPS10 (Q2NM15)
   enzyme: trans-α-bergamotene synthase [Lavandula angustifolia], encoded by LaBERS (Q2XSC4); cofactors: Mg2+
   enzyme: (E)-alpha-bergamotene synthase [Santalum album], encoded by SSy
   enzyme: (E)-alpha-bergamotene synthase [Santalum austrocaledonicum], encoded by SSy

Genes (3): TPS10, LaBERS, SSy
